Dexamethasone (part 19 of 23)
Mus musculus, Comparative Toxicogenomics Database, MeSH D003907

- propargylglycine affects the reaction [[[Dexamethasone co-treated with 1-Methyl-3-isobutylxanthine co-treated with INS1 protein] results in increased fat cell differentiation] which affects the expression of PNPLA2 mRNA], in 3T3-L1 Cells (PMID 31154084)
- propargylglycine affects the reaction [[[Dexamethasone co-treated with 1-Methyl-3-isobutylxanthine co-treated with INS1 protein] results in increased fat cell differentiation] which affects the expression of PPARG mRNA], in 3T3-L1 Cells (PMID 31154084)
- propargylglycine affects the reaction [[[Dexamethasone co-treated with 1-Methyl-3-isobutylxanthine co-treated with INS1 protein] results in increased fat cell differentiation] which affects the expression of SLC2A4 mRNA], in 3T3-L1 Cells (PMID 31154084)
- propargylglycine inhibits the reaction [[Dexamethasone co-treated with 1-Methyl-3-isobutylxanthine co-treated with INS1 protein] results in increased fat cell differentiation], in 3T3-L1 Cells (PMID 31154084)
- propargylglycine inhibits the reaction [[[Dexamethasone co-treated with 1-Methyl-3-isobutylxanthine co-treated with INS1 protein] results in increased fat cell differentiation] which results in increased abundance of Hydrogen Sulfide], in 3T3-L1 Cells (PMID 31154084)
- propargylglycine inhibits the reaction [[[Dexamethasone co-treated with 1-Methyl-3-isobutylxanthine co-treated with INS1 protein] results in increased fat cell differentiation] which results in increased expression of ADIPOQ mRNA], in 3T3-L1 Cells (PMID 31154084)
- propargylglycine inhibits the reaction [[[Dexamethasone co-treated with 1-Methyl-3-isobutylxanthine co-treated with INS1 protein] results in increased fat cell differentiation] which results in increased expression of PLIN1 mRNA], in 3T3-L1 Cells (PMID 31154084)
- propargylglycine inhibits the reaction [[[Dexamethasone co-treated with 1-Methyl-3-isobutylxanthine co-treated with INS1 protein] results in increased fat cell differentiation] which results in increased lipid biosynthetic process], in 3T3-L1 Cells (PMID 31154084)
- pyrimethanil promotes the reaction [[Ascorbic Acid co-treated with beta-glycerophosphoric acid co-treated with Dexamethasone co-treated with INS protein] results in increased fat cell differentiation], in Bone Marrow, Stromal Cells, Cells, Cultured (PMID 32473317)
- quinoxyfen promotes the reaction [[Ascorbic Acid co-treated with beta-glycerophosphoric acid co-treated with Dexamethasone co-treated with INS protein] results in increased fat cell differentiation], in Bone Marrow, Stromal Cells, Cells, Cultured (PMID 32473317)
- quinoxyfen promotes the reaction [[Dexamethasone co-treated with 1-Methyl-3-isobutylxanthine co-treated with INS protein] results in increased fat cell differentiation], in 3T3-L1 Cells (PMID 32473317)
- Resveratrol inhibits the reaction [[1-Methyl-3-isobutylxanthine co-treated with Dexamethasone co-treated with INS protein] results in increased fat cell differentiation], in 3T3-L1 Cells (PMID 30920877)
- Resveratrol inhibits the reaction [[Dexamethasone co-treated with 1-Methyl-3-isobutylxanthine co-treated with INS1 protein] results in increased fat cell differentiation], in 3T3-L1 Cells (PMID 25338179)
- Rosiglitazone promotes the reaction [[1-Methyl-3-isobutylxanthine co-treated with Dexamethasone co-treated with INS protein] results in increased fat cell differentiation], in 3T3-L1 Cells (PMID 30920877)
- [Rosiglitazone promotes the reaction [[1-Methyl-3-isobutylxanthine co-treated with Dexamethasone co-treated with INS protein] results in increased fat cell differentiation]] which results in increased expression of FABP4 mRNA, in 3T3-L1 Cells (PMID 30920877)
- [Rosiglitazone promotes the reaction [[1-Methyl-3-isobutylxanthine co-treated with Dexamethasone co-treated with INS protein] results in increased fat cell differentiation]] which results in increased expression of PCK1 mRNA, in 3T3-L1 Cells (PMID 30920877)
- [Rosiglitazone promotes the reaction [[1-Methyl-3-isobutylxanthine co-treated with Dexamethasone co-treated with INS protein] results in increased fat cell differentiation]] which results in increased expression of PLAAT3 mRNA, in 3T3-L1 Cells (PMID 30920877)
- Rosiglitazone promotes the reaction [[1-Methyl-3-isobutylxanthine co-treated with INS1 protein co-treated with Dexamethasone] results in increased fat cell differentiation], in 3T3-L1 Cells (PMID 34800597)
- Rosiglitazone promotes the reaction [[Ascorbic Acid co-treated with beta-glycerophosphoric acid co-treated with Dexamethasone co-treated with INS protein] results in increased fat cell differentiation], in Bone Marrow, Stromal Cells, Cells, Cultured (PMID 32473317)
- Rosiglitazone promotes the reaction [[Dexamethasone co-treated with 1-Methyl-3-isobutylxanthine co-treated with INS protein] results in increased fat cell differentiation], in 3T3-L1 Cells (PMID 32473317)
- Rosiglitazone promotes the reaction [[Dexamethasone co-treated with 1-Methyl-3-isobutylxanthine co-treated with INS protein] results in increased fat cell differentiation], in Skull, Bone Marrow, Stromal Cells, Cell Line (PMID 32473317)
- Rosiglitazone promotes the reaction [phenylacetic acid promotes the reaction [[INS1 protein co-treated with Dexamethasone co-treated with 1-Methyl-3-isobutylxanthine] results in increased fat cell differentiation]], in 3T3-L1 Cells (PMID 26972250)
- rotenoisin A inhibits the reaction [[INS1 protein co-treated with Dexamethasone co-treated with 1-Methyl-3-isobutylxanthine] results in increased fat cell differentiation], in 3T3-L1 Cells (PMID 30446312)
- sodium sulfide affects the reaction [[[Dexamethasone co-treated with 1-Methyl-3-isobutylxanthine co-treated with INS1 protein] results in increased fat cell differentiation] which affects the expression of FABP4 mRNA], in 3T3-L1 Cells (PMID 31154084)
- sodium sulfide affects the reaction [[[Dexamethasone co-treated with 1-Methyl-3-isobutylxanthine co-treated with INS1 protein] results in increased fat cell differentiation] which affects the expression of FASN mRNA], in 3T3-L1 Cells (PMID 31154084)
- sodium sulfide affects the reaction [[[Dexamethasone co-treated with 1-Methyl-3-isobutylxanthine co-treated with INS1 protein] results in increased fat cell differentiation] which affects the expression of PPARG mRNA], in 3T3-L1 Cells (PMID 31154084)
- sodium sulfide affects the reaction [[[Dexamethasone co-treated with 1-Methyl-3-isobutylxanthine co-treated with INS1 protein] results in increased fat cell differentiation] which affects the expression of SLC2A4 mRNA], in 3T3-L1 Cells (PMID 31154084)
- sodium sulfide promotes the reaction [[[Dexamethasone co-treated with 1-Methyl-3-isobutylxanthine co-treated with INS1 protein] results in increased fat cell differentiation] which results in increased abundance of Hydrogen Sulfide], in 3T3-L1 Cells (PMID 31154084)
- sodium sulfide promotes the reaction [[[Dexamethasone co-treated with 1-Methyl-3-isobutylxanthine co-treated with INS1 protein] results in increased fat cell differentiation] which results in increased expression of ADIPOQ mRNA], in 3T3-L1 Cells (PMID 31154084)
- tebuconazole promotes the reaction [[Dexamethasone co-treated with 1-Methyl-3-isobutylxanthine co-treated with INS protein] results in increased fat cell differentiation], in 3T3-L1 Cells (PMID 32473317)
- tetrabromobisphenol A promotes the reaction [[Ascorbic Acid co-treated with beta-glycerophosphoric acid co-treated with Dexamethasone co-treated with INS protein] results in increased fat cell differentiation], in Bone Marrow, Stromal Cells, Cells, Cultured (PMID 32473317)
- tetrabromobisphenol A promotes the reaction [[Dexamethasone co-treated with 1-Methyl-3-isobutylxanthine co-treated with INS protein] results in increased fat cell differentiation], in 3T3-L1 Cells (PMID 32473317)
- tetrabromobisphenol A promotes the reaction [[Dexamethasone co-treated with 1-Methyl-3-isobutylxanthine co-treated with INS protein] results in increased fat cell differentiation], in Skull, Bone Marrow, Stromal Cells, Cell Line (PMID 32473317)
- Tretinoin inhibits the reaction [[Ascorbic Acid co-treated with beta-glycerophosphoric acid co-treated with Dexamethasone co-treated with INS protein] results in increased fat cell differentiation], in Bone Marrow, Stromal Cells, Cells, Cultured (PMID 32473317)
- Tretinoin inhibits the reaction [[Dexamethasone co-treated with 1-Methyl-3-isobutylxanthine co-treated with INS protein] results in increased fat cell differentiation], in 3T3-L1 Cells (PMID 32473317)
- Tretinoin promotes the reaction [[Dexamethasone co-treated with 1-Methyl-3-isobutylxanthine co-treated with INS protein] results in increased fat cell differentiation], in Skull, Bone Marrow, Stromal Cells, Cell Line (PMID 32473317)
- tributyltin promotes the reaction [[Ascorbic Acid co-treated with beta-glycerophosphoric acid co-treated with Dexamethasone co-treated with INS protein] results in increased fat cell differentiation], in Bone Marrow, Stromal Cells, Cells, Cultured (PMID 32473317)
- tributyltin promotes the reaction [[Dexamethasone co-treated with 1-Methyl-3-isobutylxanthine co-treated with INS protein] results in increased fat cell differentiation], in Skull, Bone Marrow, Stromal Cells, Cell Line (PMID 32473317)
- triphenyl phosphate promotes the reaction [[Ascorbic Acid co-treated with beta-glycerophosphoric acid co-treated with Dexamethasone co-treated with INS protein] results in increased fat cell differentiation], in Bone Marrow, Stromal Cells, Cells, Cultured (PMID 32473317)
- triphenyl phosphate promotes the reaction [[Dexamethasone co-treated with 1-Methyl-3-isobutylxanthine co-treated with INS protein] results in increased fat cell differentiation], in 3T3-L1 Cells (PMID 32473317)
- triphenyl phosphate promotes the reaction [[Dexamethasone co-treated with 1-Methyl-3-isobutylxanthine co-treated with INS protein] results in increased fat cell differentiation], in Skull, Bone Marrow, Stromal Cells, Cell Line (PMID 32473317)
- triphenyltin hydroxide promotes the reaction [[Ascorbic Acid co-treated with beta-glycerophosphoric acid co-treated with Dexamethasone co-treated with INS protein] results in increased fat cell differentiation], in Bone Marrow, Stromal Cells, Cells, Cultured (PMID 32473317)
- triphenyltin hydroxide promotes the reaction [[Dexamethasone co-treated with 1-Methyl-3-isobutylxanthine co-treated with INS protein] results in increased fat cell differentiation], in Skull, Bone Marrow, Stromal Cells, Cell Line (PMID 32473317)
- Vitamin K 3 inhibits the reaction [[1-Methyl-3-isobutylxanthine co-treated with Dexamethasone co-treated with INS1 protein] results in increased fat cell differentiation], in 3T3-L1 Cells (PMID 33945810)
- [Vitamin K 3 inhibits the reaction [[1-Methyl-3-isobutylxanthine co-treated with Dexamethasone co-treated with INS1 protein] results in increased fat cell differentiation]] which results in decreased expression of CEBPA protein, in 3T3-L1 Cells (PMID 33945810)
- [Vitamin K 3 inhibits the reaction [[1-Methyl-3-isobutylxanthine co-treated with Dexamethasone co-treated with INS1 protein] results in increased fat cell differentiation]] which results in decreased expression of FABP4 protein, in 3T3-L1 Cells (PMID 33945810)
- [Vitamin K 3 inhibits the reaction [[1-Methyl-3-isobutylxanthine co-treated with Dexamethasone co-treated with INS1 protein] results in increased fat cell differentiation]] which results in decreased expression of FASN protein, in 3T3-L1 Cells (PMID 33945810)
- [Vitamin K 3 inhibits the reaction [[1-Methyl-3-isobutylxanthine co-treated with Dexamethasone co-treated with INS1 protein] results in increased fat cell differentiation]] which results in decreased expression of PLIN1 protein, in 3T3-L1 Cells (PMID 33945810)
- [Vitamin K 3 inhibits the reaction [[1-Methyl-3-isobutylxanthine co-treated with Dexamethasone co-treated with INS1 protein] results in increased fat cell differentiation]] which results in decreased expression of PPARG protein, in 3T3-L1 Cells (PMID 33945810)
- [Vitamin K 3 inhibits the reaction [[1-Methyl-3-isobutylxanthine co-treated with Dexamethasone co-treated with INS1 protein] results in increased fat cell differentiation]] which results in decreased phosphorylation of AKT1 protein, in 3T3-L1 Cells (PMID 33945810)
- [Vitamin K 3 inhibits the reaction [[1-Methyl-3-isobutylxanthine co-treated with Dexamethasone co-treated with INS1 protein] results in increased fat cell differentiation]] which results in decreased phosphorylation of GSK3B protein, in 3T3-L1 Cells (PMID 33945810)
- [Vitamin K 3 inhibits the reaction [[1-Methyl-3-isobutylxanthine co-treated with Dexamethasone co-treated with INS1 protein] results in increased fat cell differentiation]] which results in increased abundance of Reactive Oxygen Species, in 3T3-L1 Cells, Adipocytes, Intracellular Space (PMID 33945810)
- [Vitamin K 3 inhibits the reaction [[1-Methyl-3-isobutylxanthine co-treated with Dexamethasone co-treated with INS1 protein] results in increased fat cell differentiation]] which results in increased abundance of Thiobarbituric Acid Reactive Substances, in 3T3-L1 Cells, Adipocytes (PMID 33945810)
- [Vitamin K 3 inhibits the reaction [[1-Methyl-3-isobutylxanthine co-treated with Dexamethasone co-treated with INS1 protein] results in increased fat cell differentiation]] which results in increased abundance of Triglycerides, in 3T3-L1 Cells, Adipocytes (PMID 33945810)
- [Vitamin K 3 inhibits the reaction [[1-Methyl-3-isobutylxanthine co-treated with Dexamethasone co-treated with INS1 protein] results in increased fat cell differentiation]] which results in increased expression of LIPE protein, in 3T3-L1 Cells (PMID 33945810)
- [Vitamin K 3 inhibits the reaction [[1-Methyl-3-isobutylxanthine co-treated with Dexamethasone co-treated with INS1 protein] results in increased fat cell differentiation]] which results in increased phosphorylation of ACACA protein, in 3T3-L1 Cells (PMID 33945810)
- [Vitamin K 3 inhibits the reaction [[1-Methyl-3-isobutylxanthine co-treated with Dexamethasone co-treated with INS1 protein] results in increased fat cell differentiation]] which results in increased secretion of Glycerol, in 3T3-L1 Cells, Extracellular Fluid (PMID 33945810)
- [INS protein co-treated with 1-Methyl-3-isobutylxanthine co-treated with Dexamethasone] results in increased fatty acid beta-oxidation, in Myocytes, Cardiac, Cells, Cultured (PMID 26670611)
- Dexamethasone results in decreased fatty acid oxidation, in Liver, Mitochondria, Liver (PMID 38676573)
- Dexamethasone affects fatty acid transport, in Hepatocytes, Cells, Cultured (PMID 35589016)
- [Dexamethasone affects fatty acid transport] results in increased uptake of [Oleic Acid co-treated with Palmitic Acid], in Hepatocytes, Cells, Cultured (PMID 35589016)
- [Dexamethasone affects fatty acid transport] which results in increased uptake of 4,4-difluoro-5,7-dimethyl-4-bora-3a,4a-diaza-s-indacene-3-hexadecanoic acid, in Hepatocytes, Cells, Cultured (PMID 35589016)
- Mifepristone inhibits the reaction [[Dexamethasone affects fatty acid transport] results in increased uptake of [Oleic Acid co-treated with Palmitic Acid]], in Hepatocytes, Cells, Cultured (PMID 35589016)
- Mifepristone inhibits the reaction [[Dexamethasone affects fatty acid transport] which results in increased uptake of 4,4-difluoro-5,7-dimethyl-4-bora-3a,4a-diaza-s-indacene-3-hexadecanoic acid], in Hepatocytes, Cells, Cultured (PMID 35589016)
- [Rosiglitazone co-treated with Dexamethasone co-treated with 1-Methyl-3-isobutylxanthine co-treated with INS1 protein] affects fatty acid transport, in 3T3-L1 Cells (PMID 34323617)
- [[Rosiglitazone co-treated with Dexamethasone co-treated with 1-Methyl-3-isobutylxanthine co-treated with INS1 protein] affects fatty acid transport] which results in increased import of Fatty Acids, in 3T3-L1 Cells (PMID 34323617)
- [triphenyl phosphate co-treated with Dexamethasone co-treated with 1-Methyl-3-isobutylxanthine co-treated with INS1 protein] affects fatty acid transport, in 3T3-L1 Cells (PMID 34323617)
- [[triphenyl phosphate co-treated with Dexamethasone co-treated with 1-Methyl-3-isobutylxanthine co-treated with INS1 protein] affects fatty acid transport] which results in increased import of Fatty Acids, in 3T3-L1 Cells (PMID 34323617)
- Dexamethasone results in increased filamentous actin, in Osteoclasts, Cells, Cultured (PMID 39393751)
- Ribostamycin inhibits the reaction [Dexamethasone results in increased filamentous actin], in Osteoclasts, Cells, Cultured (PMID 39393751)
- toxoflavin analog inhibits the reaction [Dexamethasone results in increased filamentous actin], in Osteoclasts, Cells, Cultured (PMID 39393751)
- [[INS protein co-treated with Dexamethasone co-treated with 1-Methyl-3-isobutylxanthine] results in increased lipid droplet formation] which results in decreased G0 to G1 transition, in 3T3-L1 Cells, Adipocytes (PMID 32023857)
- lactucin inhibits the reaction [[[INS protein co-treated with Dexamethasone co-treated with 1-Methyl-3-isobutylxanthine] results in increased lipid droplet formation] which results in decreased G0 to G1 transition], in 3T3-L1 Cells, Adipocytes (PMID 32023857)
- [lanthanide nitrate affects the reaction [[1-Methyl-3-isobutylxanthine co-treated with Dexamethasone co-treated with Insulin] affects mitotic cell cycle process]] which results in decreased G0 to G1 transition, in 3T3-L1 Cells (PMID 36065135)
- [Dexamethasone affects mitotic cell cycle process] which results in decreased G2/M transition of mitotic cell cycle, in Osteoblasts, Cell Line, Transformed (PMID 39986363)
- [lanthanide nitrate affects the reaction [[1-Methyl-3-isobutylxanthine co-treated with Dexamethasone co-treated with Insulin] affects mitotic cell cycle process]] which results in increased G2/M transition of mitotic cell cycle, in 3T3-L1 Cells (PMID 36065135)
- protosappanin B inhibits the reaction [[Dexamethasone affects mitotic cell cycle process] which results in decreased G2/M transition of mitotic cell cycle], in Osteoblasts, Cell Line, Transformed (PMID 39986363)
- Dexamethasone results in increased glucose homeostasis, in Blood (PMID 27653037)
- [Dexamethasone results in increased glucose homeostasis] which affects the abundance of Blood Glucose, in Blood (PMID 27653037)
- G6PC2 gene mutant form promotes the reaction [Dexamethasone results in increased glucose homeostasis], in Blood (PMID 27653037)
- G6PC2 gene mutant form promotes the reaction [[Dexamethasone results in increased glucose homeostasis] which affects the abundance of Blood Glucose], in Blood (PMID 27653037)
- Dexamethasone affects glucose metabolic process, in 3T3-L1 Cells, Adipocytes (PMID 37337224)
- [Dexamethasone affects glucose metabolic process] which results in increased abundance of Glucose, in 3T3-L1 Cells, Adipocytes (PMID 37337224)
- dorsomorphin inhibits the reaction [tianhuang inhibits the reaction [[Dexamethasone affects glucose metabolic process] which results in increased abundance of Glucose]], in 3T3-L1 Cells, Adipocytes (PMID 37337224)
- Ruthenium Red inhibits the reaction [tianhuang inhibits the reaction [[Dexamethasone affects glucose metabolic process] which results in increased abundance of Glucose]], in 3T3-L1 Cells, Adipocytes (PMID 37337224)
- tianhuang inhibits the reaction [[Dexamethasone affects glucose metabolic process] which results in increased abundance of Glucose], in 3T3-L1 Cells, Adipocytes (PMID 37337224)
- Dexamethasone inhibits the reaction [Dextran Sulfate results in decreased glutathione biosynthetic process], in Colon (PMID 25448682)
- Dexamethasone results in decreased glutathione biosynthetic process, in Serum (PMID 28088388)
- Dexamethasone affects the reaction [Paraquat affects glutathione metabolic process], in Lung (PMID 21801858)
- Dexamethasone inhibits the reaction [[Lipopolysaccharides affects glutathione metabolic process] which results in decreased abundance of Glutathione], in Spleen (PMID 37177863)
- Dexamethasone inhibits the reaction [[Lipopolysaccharides affects glutathione metabolic process] which results in decreased abundance of Glutathione], in Liver (PMID 37177863)
- Dexamethasone inhibits the reaction [[Lipopolysaccharides affects glutathione metabolic process] which results in decreased abundance of Glutathione], in Lung (PMID 37177863)
- Dexamethasone inhibits the reaction [[[Lipopolysaccharides co-treated with IL10 protein] affects glutathione metabolic process] which results in decreased abundance of Glutathione], in Spleen (PMID 37177863)
- Dexamethasone inhibits the reaction [[[Lipopolysaccharides co-treated with IL10 protein] affects glutathione metabolic process] which results in decreased abundance of Glutathione], in Liver (PMID 37177863)
- Dexamethasone inhibits the reaction [[[Lipopolysaccharides co-treated with IL10 protein] affects glutathione metabolic process] which results in decreased abundance of Glutathione], in Lung (PMID 37177863)
- Dexamethasone inhibits the reaction [lipopolysaccharide, E coli O55-B5 results in decreased glutathione peroxidase activity], in Lung (PMID 30849337)
- Dexamethasone inhibits the reaction [Lipopolysaccharides results in decreased glutathione peroxidase activity], in Kidney (PMID 32687258)
- Dexamethasone inhibits the reaction [Lipopolysaccharides results in decreased glutathione peroxidase activity], in Lung (PMID 38511873)
- Dexamethasone inhibits the reaction [Paraquat results in decreased glutathione peroxidase activity], in Lung (PMID 21801858)
- [INS protein co-treated with 1-Methyl-3-isobutylxanthine co-treated with Dexamethasone] results in decreased glycolytic process, in Myocytes, Cardiac, Cells, Cultured (PMID 26670611)
- Carbon Tetrachloride inhibits the reaction [[[EGF protein co-treated with Oncostatin M co-treated with Dexamethasone co-treated with Niacinamide co-treated with Ascorbic Acid] affects the reaction [[HGF protein co-treated with Dimethyl Sulfoxide co-treated with Butyric Acid] results in increased hepatocyte differentiation]] which results in increased expression of GATA4 protein], in Embryonic Stem Cells (PMID 23108452)
- Carbon Tetrachloride inhibits the reaction [[[EGF protein co-treated with Oncostatin M co-treated with Dexamethasone co-treated with Niacinamide co-treated with Ascorbic Acid] affects the reaction [[HGF protein co-treated with Dimethyl Sulfoxide co-treated with Butyric Acid] results in increased hepatocyte differentiation]] which results in increased expression of KRT18 protein], in Embryonic Stem Cells (PMID 23108452)
- [EGF protein co-treated with Oncostatin M co-treated with Dexamethasone co-treated with Niacinamide co-treated with Ascorbic Acid] affects the reaction [[HGF protein co-treated with Dimethyl Sulfoxide co-treated with Butyric Acid] results in increased hepatocyte differentiation], in Embryonic Stem Cells (PMID 23108452)
- [[EGF protein co-treated with Oncostatin M co-treated with Dexamethasone co-treated with Niacinamide co-treated with Ascorbic Acid] affects the reaction [[HGF protein co-treated with Dimethyl Sulfoxide co-treated with Butyric Acid] results in increased hepatocyte differentiation]] affects the reaction [Arsanilic Acid affects lactate dehydrogenase activity], in Embryonic Stem Cells (PMID 23108452)
- [[EGF protein co-treated with Oncostatin M co-treated with Dexamethasone co-treated with Niacinamide co-treated with Ascorbic Acid] affects the reaction [[HGF protein co-treated with Dimethyl Sulfoxide co-treated with Butyric Acid] results in increased hepatocyte differentiation]] affects the reaction [Arsanilic Acid affects L-aspartate:2-oxoglutarate aminotransferase activity], in Embryonic Stem Cells (PMID 23108452)
- [[EGF protein co-treated with Oncostatin M co-treated with Dexamethasone co-treated with Niacinamide co-treated with Ascorbic Acid] affects the reaction [[HGF protein co-treated with Dimethyl Sulfoxide co-treated with Butyric Acid] results in increased hepatocyte differentiation]] affects the reaction [Carbon Tetrachloride affects lactate dehydrogenase activity], in Embryonic Stem Cells (PMID 23108452)
- [[EGF protein co-treated with Oncostatin M co-treated with Dexamethasone co-treated with Niacinamide co-treated with Ascorbic Acid] affects the reaction [[HGF protein co-treated with Dimethyl Sulfoxide co-treated with Butyric Acid] results in increased hepatocyte differentiation]] affects the reaction [Carbon Tetrachloride affects L-aspartate:2-oxoglutarate aminotransferase activity], in Embryonic Stem Cells (PMID 23108452)
- [[EGF protein co-treated with Oncostatin M co-treated with Dexamethasone co-treated with Niacinamide co-treated with Ascorbic Acid] affects the reaction [[HGF protein co-treated with Dimethyl Sulfoxide co-treated with Butyric Acid] results in increased hepatocyte differentiation]] affects the reaction [Fluorouracil affects L-aspartate:2-oxoglutarate aminotransferase activity], in Embryonic Stem Cells (PMID 23108452)
- [[EGF protein co-treated with Oncostatin M co-treated with Dexamethasone co-treated with Niacinamide co-treated with Ascorbic Acid] affects the reaction [[HGF protein co-treated with Dimethyl Sulfoxide co-treated with Butyric Acid] results in increased hepatocyte differentiation]] which results in increased expression of GATA4 protein, in Embryonic Stem Cells (PMID 23108452)
- [[EGF protein co-treated with Oncostatin M co-treated with Dexamethasone co-treated with Niacinamide co-treated with Ascorbic Acid] affects the reaction [[HGF protein co-treated with Dimethyl Sulfoxide co-treated with Butyric Acid] results in increased hepatocyte differentiation]] which results in increased expression of KRT18 protein, in Embryonic Stem Cells (PMID 23108452)
- [[EGF protein co-treated with Oncostatin M co-treated with Dexamethasone co-treated with Niacinamide co-treated with Ascorbic Acid] affects the reaction [[HGF protein co-treated with Dimethyl Sulfoxide co-treated with Butyric Acid] results in increased hepatocyte differentiation]] which results in increased secretion of ALB protein, in Embryonic Stem Cells (PMID 23108452)
- Fluorouracil inhibits the reaction [[[EGF protein co-treated with Oncostatin M co-treated with Dexamethasone co-treated with Niacinamide co-treated with Ascorbic Acid] affects the reaction [[HGF protein co-treated with Dimethyl Sulfoxide co-treated with Butyric Acid] results in increased hepatocyte differentiation]] which results in increased expression of GATA4 protein], in Embryonic Stem Cells (PMID 23108452)
- Fluorouracil inhibits the reaction [[[EGF protein co-treated with Oncostatin M co-treated with Dexamethasone co-treated with Niacinamide co-treated with Ascorbic Acid] affects the reaction [[HGF protein co-treated with Dimethyl Sulfoxide co-treated with Butyric Acid] results in increased hepatocyte differentiation]] which results in increased expression of KRT18 protein], in Embryonic Stem Cells (PMID 23108452)
- Dexamethasone inhibits the reaction [Ovalbumin results in increased histamine secretion involved in inflammatory response], in Serum (PMID 36350155)
- Dexamethasone results in increased histone H3 acetylation, in Muscle, Skeletal (PMID 33567340)
- Dexamethasone results in increased histone H4 acetylation, in Muscle, Skeletal (PMID 33567340)
- Dexamethasone inhibits the reaction [[[IL10 protein co-treated with Lipopolysaccharides] affects hormone metabolic process] which results in decreased abundance of Corticosterone], in Serum (PMID 37177863)
- Dexamethasone inhibits the reaction [[Lipopolysaccharides affects hormone metabolic process] which results in decreased abundance of Corticosterone], in Serum (PMID 37177863)
- Dexamethasone inhibits the reaction [Ovalbumin results in increased IgE immunoglobulin complex, circulating], in Serum (PMID 31669322)
- Dexamethasone inhibits the reaction [Ovalbumin results in increased IgG immunoglobulin complex, circulating], in Serum (PMID 31669322)
- Dexamethasone inhibits the reaction [Antigens, Dermatophagoides results in increased immunoglobulin production involved in immunoglobulin-mediated immune response], in Blood (PMID 31751647)
- Dexamethasone inhibits the reaction [Ovalbumin results in increased immunoglobulin production involved in immunoglobulin-mediated immune response], in Serum (PMID 36350155)
- Dexamethasone inhibits the reaction [[cadmium sulfate results in increased abundance of Cadmium] which results in increased inflammatory response], in Lung (PMID 36090678)
- Dexamethasone inhibits the reaction [lipopolysaccharide, Escherichia coli O111 B4 results in increased inflammatory response], in Lung (PMID 30924981)
- Dexamethasone inhibits the reaction [Ovalbumin results in increased inflammatory response], in Nose (PMID 31669322)
- Dexamethasone inhibits the reaction [Tetradecanoylphorbol Acetate results in increased inflammatory response], in Ear (PMID 29458014)
- Dexamethasone inhibits the reaction [[[OVAL protein results in increased inflammatory response to antigenic stimulus] which results in increased leukocyte migration involved in inflammatory response] which results in increased positive regulation of eosinophil extravasation], in Lung, Eosinophils (PMID 25739523)
